ginsenosidase type III
Rhea reaction RHEA:40731

Enzyme classification: EC 3.2.1.191, ginsenosidase type III
Equation: (20S)-ginsenoside Rg3 + 2 H2O = (20S)-protopanaxadiol + 2 D-glucose
Participants:
- (20S)-ginsenoside Rg3: CHEBI:67991; formula C42H72O13, charge 0; SMILES CC(C)=CCC[C@](C)(O)[C@H]1CC[C@]2(C)[C@@H]1[C@H](O)C[C@@H]1[C@@]3(C)CC[C@H](O[C@@H]4O[C@H](CO)[C@@H](O)[C@H](O)[C@H]4O[C@@H]4O[C@H](CO)[C@@H](O)[C@H](O)[C@H]4O)C(C)(C)[C@@H]3CC[C@]12C
- 2 x H2O [water]: CHEBI:15377; formula H2O, charge 0; SMILES O
- (20S)-protopanaxadiol: CHEBI:75950; formula C30H52O3, charge 0; SMILES CC(C)=CCC[C@](C)(O)[C@H]1CC[C@]2(C)[C@@H]1[C@H](O)C[C@@H]1[C@@]3(C)CC[C@H](O)C(C)(C)[C@@H]3CC[C@]12C
- 2 x D-glucose [D-glucopyranose]: CHEBI:4167; formula C6H12O6, charge 0; SMILES OC[C@H]1OC(O)[C@H](O)[C@@H](O)[C@@H]1O
Reaction SMILES (left to right): [H][C@]12C[C@@H](O)[C@]3([H])[C@@]([H])([C@@](C)(O)CCC=C(C)C)CC[C@@]3(C)[C@]1(C)CC[C@@]1([H])C(C)(C)[C@@H](O[C@@H]3O[C@H](CO)[C@@H](O)[C@H](O)[C@H]3O[C@@H]3O[C@H](CO)[C@@H](O)[C@H](O)[C@H]3O)CC[C@]21C.[H]O[H].[H]O[H]>>[H][C@]12C[C@@H](O)[C@]3([H])[C@@]([H])([C@@](C)(O)CCC=C(C)C)CC[C@@]3(C)[C@]1(C)CC[C@@]1([H])C(C)(C)[C@@H](O)CC[C@]21C.OC[C@H]1OC(O)[C@H](O)[C@@H](O)[C@@H]1O.OC[C@H]1OC(O)[C@H](O)[C@@H](O)[C@@H]1O
Status: approved, chemically balanced.
Cross-references: MetaCyc RXN-14616

Literature: PMID:22450790, PMID:23717145, PMID:20622122
